Relations of Homo sapiens RAPGEF4 in Comparative Toxicogenomics Database, through Pathway Commons
Pathway Commons computed the links between genes from records about chemicals. Many just mean that two genes share a chemical or a treatment in the cited papers.

RAPGEF4 changes the state of CXCL8 [PMID 22363678].
RAPGEF4 is affected by 17beta-estradiol [PMID 20106945]; 2,3,7,8-tetrachlorodibenzodioxine [PMID 19770486, 20106945, 21215274, 21724226, 32109520]; 4,4'-sulfonyldiphenol [PMID 31601247]; Arsenic Trioxide [PMID 15761015]; CGP 52608 [PMID 28238834]; Heliotrine [PMID 26100227]; Lactic Acid [PMID 30851411]; N(alpha)-methyl-L-tryptophan [PMID 31054353]; Senkirkine [PMID 26100227]; aflatoxin B1 [PMID 20106945, 27153756, 30157460]; all-trans-retinoic acid [PMID 21934132]; benzo[a]pyrene [PMID 19770486, 20106945, 22316170, 26314263, 32234424]; benzo[e]pyrene [PMID 30157460]; cadmium atom [PMID 35301059]; clorgyline [PMID 19691856]; cyclosporin A [PMID 19770486, 20106945]; doxorubicin [PMID 29803840]; methapyrilene [PMID 30157460]; ochratoxin A [PMID 26314263]; paracetamol [PMID 29067470, 33387578]; pyrrolizidine alkaloid [PMID 26100227]; senecionine [PMID 26100227]; sodium arsenite [PMID 34032870]; sunitinib [PMID 31533062]; zearalenone [PMID 36828454].
RAPGEF4 is in a complex with RORA.